Lrpap1, low density lipoprotein receptor-related protein associated protein 1 (Macaca mulatta)
============================================================

Lipid-related gene in the LIPID MAPS Proteome Database (LMP012873). Gene ID 116565. UniProt Q99068.

Alternate names: alpha-2-macroglobulin receptor-associated protein; RAP; alpha-2-MRAP; gp330-binding 45 kDa protein; low density lipoprotein receptor-related protein-associated protein 1;
Map Location: 14q21
GO function: heparin binding (IEA); lipase binding (IPI)
GO process: extracellular negative regulation of signal transduction (IEA); negative regulation of beta-amyloid clearance (IEA); negative regulation of protein binding (IEA); negative regulation of very-low-density lipoprotein particle clearance (IEA)
GO component: extracellular region (IEA); plasma membrane (IEA); rough endoplasmic reticulum lumen (IDA); vesicle (IDA)
Domains: Alpha-2-macroglobulin RAP, C-terminal; Alpha-2-macroglobulin receptor-associated protein, domain 1